Reaction: L-Leucyl-L-lysine <-> L-Leucyl-D-lysine (SABIO-RK)

Bacillus cereus: Acting on amino acids and derivatives (EC 5.1.1), BC_0371 (Q81IL5). Source: Prediction and assignment of function for a divergent N-succinyl amino acid racemase (PMID 17603539).
  - L-Leucyl-L-lysine => L-Leucyl-D-lysine; cofactor Mg2+; recombinant; pH 8, 25 °C; Km(L-Leucyl-L-lysine) 0.0012 M, kcat 0.35 s^-1, kcat/Km(L-Leucyl-L-lysine) 290 M^-1 s^-1, concentration(Mg2+) 0.01 M